Cisplatin (part 3 of 34)
Homo sapiens, Comparative Toxicogenomics Database, MeSH D002945

Cisplatin results in increased uptake of protein:
- TNFSF10 (PMID 21037225)

Cisplatin results in increased glutathionylation of protein:
- TP53 (PMID 17555331)

Cisplatin results in increased localization of protein mutant form:
- TP53 (PMID 21109480)

Cisplatin results in increased stability of protein:
- TP53 (PMID 32238696)

Cisplatin results in decreased expression of mRNA alternative form:
- TP63 (PMID 21266360)

Cisplatin results in decreased expression of protein alternative form:
- TP63 (PMID 21266360)

Cisplatin results in increased phosphorylation of protein alternative form:
- TP63 (PMID 21191146)

Cisplatin affects the localization of protein modified form:
- TP73 (PMID 21516125)

Cisplatin results in increased stability of mRNA:
- TYMS (PMID 21444628)

Interactions in context:
- [Cisplatin co-treated with jinfukang] results in decreased expression of A1CF mRNA (PMID 27392435)
- [Cisplatin co-treated with jinfukang] results in increased expression of A4GALT mRNA (PMID 27392435)
- Cisplatin affects the reaction [Piroxicam results in decreased expression of AARS1 mRNA] (PMID 21858171)
- [Cisplatin co-treated with jinfukang] results in decreased expression of AATBC mRNA (PMID 27392435)
- [Cisplatin co-treated with jinfukang] results in decreased expression of ABAT mRNA (PMID 27392435)
- [Cisplatin co-treated with jinfukang] results in increased expression of ABCA12 mRNA (PMID 27392435)
- [Cisplatin co-treated with jinfukang] results in increased expression of ABCA13 mRNA (PMID 27392435)
- [Cisplatin co-treated with jinfukang] results in increased expression of ABCA2 mRNA (PMID 27392435)
- ABCA6 mRNA affects the susceptibility to Cisplatin (PMID 18610736)
- [Cisplatin co-treated with jinfukang] results in increased expression of ABCA7 mRNA (PMID 27392435)
- ABCB1 affects the reaction [HIF1A affects the susceptibility to Cisplatin] (PMID 21964646)
- ABCB1 affects the susceptibility to Cisplatin (PMID 15756446)
- ABCB1 gene polymorphism affects the susceptibility to Cisplatin (PMID 16785472)
- ABCB1 gene SNP affects the susceptibility to [Cisplatin co-treated with Fluorouracil] (PMID 21332314)
- ABCB1 protein inhibits the reaction [Cisplatin results in decreased expression of BCL2 protein] (PMID 22269388)
- ABCB1 protein inhibits the reaction [Cisplatin results in increased activity of and results in increased cleavage of CASP3 protein] (PMID 22269388)
- ABCB1 protein inhibits the reaction [Cisplatin results in increased activity of CASP9 protein] (PMID 22269388)
- ABCB1 protein promotes the reaction [Cisplatin results in increased expression of TRP53 protein] (PMID 22269388)
- ABCB1 protein results in decreased susceptibility to Cisplatin (PMID 15990222, 22269388)
- Chloroquine promotes the reaction [Cisplatin results in decreased expression of ABCB1 mRNA] (PMID 25987058)
- Chloroquine promotes the reaction [Cisplatin results in decreased expression of ABCB1 protein] (PMID 25987058)
- [[Chlorpyrifos co-treated with decamethrin co-treated with polymarcine co-treated with Glyphosate] results in decreased susceptibility to Cisplatin] which results in increased expression of ABCB1 mRNA (PMID 32800223)
- [[Chlorpyrifos co-treated with decamethrin co-treated with polymarcine co-treated with Glyphosate] results in decreased susceptibility to Cisplatin] which results in increased expression of ABCB1 protein (PMID 32800223)
- Cisplatin promotes the reaction [[APEX1 protein modified form promotes the reaction [YBX1 protein binds to EP300 protein]] which binds to ABCB1 promoter] (PMID 20856196)
- [Cisplatin results in decreased susceptibility to Cisplatin] which results in increased expression of ABCB1 mRNA (PMID 30871063)
- [Cisplatin results in increased acetylation of APEX1 protein] promotes the reaction [APEX1 protein modified form binds to ABCB1 promoter] (PMID 20856196)
- [Cisplatin results in increased acetylation of APEX1 protein] promotes the reaction [[APEX1 protein modified form binds to ABCB1 promoter] which results in increased expression of ABCB1 mRNA] (PMID 20856196, 20856196)
- [CXCL8 results in increased expression of ABCB1 mRNA] which results in decreased susceptibility to Cisplatin (PMID 21742513)
- [CXCL8 results in increased expression of ABCB1 protein] which results in decreased susceptibility to Cisplatin (PMID 21742513)
- kang-lai-te inhibits the reaction [Cisplatin results in increased expression of ABCB1 mRNA] (PMID 32918990)
- kang-lai-te inhibits the reaction [Cisplatin results in increased expression of ABCB1 protein] (PMID 32918990)
- Omeprazole promotes the reaction [Cisplatin results in increased expression of ABCB1 protein] (PMID 30452898)
- [Paclitaxel results in increased expression of ABCB1] which results in decreased susceptibility to Cisplatin (PMID 21833476)
- ABCB10 mRNA affects the susceptibility to Cisplatin (PMID 18610736)
- [Cisplatin results in decreased susceptibility to Cisplatin] which results in increased expression of ABCB5 mRNA (PMID 30871063)
- ABCB6 mRNA affects the susceptibility to Cisplatin (PMID 18610736)
- [Cisplatin co-treated with jinfukang] results in increased expression of ABCB6 mRNA (PMID 27392435)
- ABCB7 mRNA affects the susceptibility to Cisplatin (PMID 18610736)
- [Cisplatin co-treated with jinfukang] results in decreased expression of ABCB8 mRNA (PMID 27392435)
- [Cisplatin co-treated with jinfukang] results in increased expression of ABCB9 mRNA (PMID 27392435)
- ABCC1 affects the reaction [HIF1A affects the susceptibility to Cisplatin] (PMID 21964646)
- ABCC1 affects the susceptibility to Cisplatin (PMID 15756446)
- ABCC1 mRNA results in decreased susceptibility to Cisplatin (PMID 15448748)
- ABCC1 protein results in decreased susceptibility to Cisplatin (PMID 21783896)
- [[Chlorpyrifos co-treated with decamethrin co-treated with polymarcine co-treated with Glyphosate] results in decreased susceptibility to Cisplatin] which results in increased expression of ABCC1 mRNA (PMID 32800223)
- [Estradiol results in increased expression of ABCC1 mRNA] which results in increased susceptibility to Cisplatin (PMID 28323900)
- [Proadifen co-treated with Cisplatin] results in decreased expression of ABCC1 protein (PMID 26721606)
- [PTGS2 protein results in increased expression of ABCC1 protein] which results in increased susceptibility to Cisplatin (PMID 18695918)
- ABCC2 affects the susceptibility to Cisplatin (PMID 15756446)
- ABCC2 protein affects the export of Cisplatin (PMID 15985617)
- ABCC2 protein inhibits the reaction [ABCC2 gene mutant form results in increased susceptibility to Cisplatin] (PMID 24641901, 24641901)
- ABCC2 protein results in decreased susceptibility to Cisplatin (PMID 15688364, 17982673, 21206495)
- [[Chlorpyrifos co-treated with decamethrin co-treated with polymarcine co-treated with Glyphosate] results in decreased susceptibility to Cisplatin] which results in increased expression of ABCC2 mRNA (PMID 32800223)
- [Cisplatin co-treated with jinfukang] results in increased expression of ABCC2 mRNA (PMID 27392435)
- kang-lai-te inhibits the reaction [Cisplatin results in increased expression of ABCC2 mRNA] (PMID 32918990)
- kang-lai-te inhibits the reaction [Cisplatin results in increased expression of ABCC2 protein] (PMID 32918990)
- [Omeprazole results in increased susceptibility to Cisplatin] which results in decreased expression of ABCC2 protein (PMID 35447140)
- [Proadifen co-treated with Cisplatin] results in increased expression of ABCC2 protein (PMID 26721606)
- [PTGS2 protein results in increased expression of ABCC2 protein] which results in increased susceptibility to Cisplatin (PMID 18695918)
- ABCC3 mRNA affects the susceptibility to Cisplatin (PMID 18610736)
- ABCC3 protein results in decreased susceptibility to Cisplatin (PMID 17982673)
- ABCC4 protein results in decreased susceptibility to Cisplatin (PMID 17982673)
- ABCC5 mRNA results in decreased susceptibility to Cisplatin (PMID 15882455)
- ABCC5 protein results in decreased susceptibility to Cisplatin (PMID 15897250, 17982673)
- [Cisplatin co-treated with jinfukang] results in increased expression of ABCC5 mRNA (PMID 27392435)
- ABCC8 mRNA affects the susceptibility to Cisplatin (PMID 18610736)
- [Cisplatin co-treated with jinfukang] results in increased expression of ABCD1 mRNA (PMID 27392435)
- [Cisplatin co-treated with jinfukang] results in decreased expression of ABCE1 mRNA (PMID 27392435)
- [[Chlorpyrifos co-treated with decamethrin co-treated with polymarcine co-treated with Glyphosate] results in decreased susceptibility to Cisplatin] which results in increased expression of ABCG2 mRNA (PMID 32800223)
- [[Chlorpyrifos co-treated with decamethrin co-treated with polymarcine co-treated with Glyphosate] results in decreased susceptibility to Cisplatin] which results in increased expression of ABCG2 protein (PMID 32800223)
- [Cisplatin co-treated with jinfukang] results in increased expression of ABCG2 mRNA (PMID 27392435)
- [Cisplatin co-treated with Paclitaxel] results in increased expression of ABCG2 mRNA (PMID 20705681)
- [Cisplatin results in decreased susceptibility to Cisplatin] which results in increased expression of ABCG2 protein (PMID 21342274)
- [ERBB2 results in increased expression of ABCG2] which results in decreased susceptibility to Cisplatin (PMID 21712253)
- kang-lai-te inhibits the reaction [Cisplatin results in increased expression of ABCG2 mRNA] (PMID 32918990)
- kang-lai-te inhibits the reaction [Cisplatin results in increased expression of ABCG2 protein] (PMID 32918990)
- [NEAT1 protein affects the susceptibility to Cisplatin] which affects the expression of ABCG2 protein (PMID 30291867)
- [Paclitaxel results in decreased expression of ABCG2] which results in decreased susceptibility to Cisplatin (PMID 21833476)
- [Proadifen co-treated with Cisplatin] results in increased expression of ABCG2 protein (PMID 26721606)
- [Cisplatin co-treated with jinfukang] results in increased expression of ABCG4 mRNA (PMID 27392435)
- [Cisplatin co-treated with jinfukang] results in increased expression of ABHD1 mRNA (PMID 27392435)
- ABHD11 protein affects the susceptibility to Cisplatin (PMID 16217747)
- [Cisplatin co-treated with jinfukang] results in increased expression of ABHD14A mRNA (PMID 27392435)
- [Cisplatin co-treated with jinfukang] results in increased expression of ABHD14A-ACY1 mRNA (PMID 27392435)
- [Cisplatin co-treated with jinfukang] results in increased expression of ABHD14B mRNA (PMID 27392435)
- [Cisplatin co-treated with jinfukang] results in increased expression of ABHD15 mRNA (PMID 27392435)
- [Cisplatin co-treated with jinfukang] results in increased expression of ABHD16B mRNA (PMID 27392435)
- ABHD18 protein affects the susceptibility to Cisplatin (PMID 16217747)
- ABHD2 protein affects the susceptibility to Cisplatin (PMID 16217747)
- [Cisplatin co-treated with jinfukang] results in increased expression of ABHD3 mRNA (PMID 27392435)
- [Cisplatin co-treated with jinfukang] results in decreased expression of ABHD5 mRNA (PMID 27392435)
- [Cisplatin co-treated with jinfukang] results in increased expression of ABHD6 mRNA (PMID 27392435)
- ABL1 protein results in increased susceptibility to Cisplatin (PMID 21324906)
- [Cisplatin co-treated with 2,5,7,8-tetramethyl-2R-(4R,8R,12-trimethyltridecyl)chroman-6-yloxy acetic acid] results in increased phosphorylation of ABL1 protein (PMID 21214929)
- [[Cisplatin co-treated with 2,5,7,8-tetramethyl-2R-(4R,8R,12-trimethyltridecyl)chroman-6-yloxy acetic acid] results in increased phosphorylation of ABL1 protein] which results in increased expression of TP73 protein (PMID 21214929)
- [[[Cisplatin co-treated with 2,5,7,8-tetramethyl-2R-(4R,8R,12-trimethyltridecyl)chroman-6-yloxy acetic acid] results in increased phosphorylation of ABL1 protein] which results in increased expression of TP73 protein] which results in decreased expression of BCL2 protein (PMID 21214929)
- [[[Cisplatin co-treated with 2,5,7,8-tetramethyl-2R-(4R,8R,12-trimethyltridecyl)chroman-6-yloxy acetic acid] results in increased phosphorylation of ABL1 protein] which results in increased expression of TP73 protein] which results in increased expression of BAX protein (PMID 21214929)
- [[[Cisplatin co-treated with 2,5,7,8-tetramethyl-2R-(4R,8R,12-trimethyltridecyl)chroman-6-yloxy acetic acid] results in increased phosphorylation of ABL1 protein] which results in increased expression of TP73 protein] which results in increased expression of FAS protein (PMID 21214929)
- [[[Cisplatin co-treated with 2,5,7,8-tetramethyl-2R-(4R,8R,12-trimethyltridecyl)chroman-6-yloxy acetic acid] results in increased phosphorylation of ABL1 protein] which results in increased expression of TP73 protein] which results in increased expression of PMAIP1 protein (PMID 21214929)
- [[[Cisplatin co-treated with 2,5,7,8-tetramethyl-2R-(4R,8R,12-trimethyltridecyl)chroman-6-yloxy acetic acid] results in increased phosphorylation of ABL1 protein] which results in increased expression of TP73 protein] which results in increased expression of TNFRSF10B protein (PMID 21214929)
- [Cisplatin co-treated with jinfukang] results in decreased expression of ABL1 mRNA (PMID 27392435)
- [Cisplatin co-treated with Panobinostat] affects the expression of ABL1 mRNA (PMID 21791302)
- [Cisplatin co-treated with jinfukang] results in decreased expression of ABL2 mRNA (PMID 27392435)
- ABR protein affects the susceptibility to Cisplatin (PMID 16217747)
- [Cisplatin co-treated with jinfukang] results in increased expression of ABTB1 mRNA (PMID 27392435)
- [Cisplatin co-treated with jinfukang] results in increased expression of ACAA1 mRNA (PMID 27392435)
- [Cisplatin co-treated with jinfukang] results in decreased expression of ACAA2 mRNA (PMID 27392435)
- [Piroxicam co-treated with Cisplatin] results in decreased expression of ACADVL mRNA (PMID 21858171)
- [Cisplatin co-treated with jinfukang] results in increased expression of ACAT2 mRNA (PMID 27392435)
- [Cisplatin co-treated with jinfukang] results in increased expression of ACBD4 mRNA (PMID 27392435)
- [Cisplatin co-treated with jinfukang] results in increased expression of ACCS mRNA (PMID 27392435)
- [ACE2 protein inhibits the reaction [Cisplatin results in increased activity of CASP3 protein]] which results in decreased cleavage of PARP1 protein (PMID 35622184)
- [ACE2 protein promotes the reaction [CAV1 protein results in increased expression of CYP3A4 protein]] which results in decreased susceptibility to Cisplatin (PMID 35622184)
- [CAV1 protein results in decreased expression of ACE2 protein] which results in increased susceptibility to Cisplatin (PMID 35622184)
- [Cisplatin co-treated with jinfukang] results in increased expression of ACER2 mRNA (PMID 27392435)
- ACHE protein alternative form results in decreased susceptibility to Cisplatin (PMID 18572152)
- [Cisplatin co-treated with jinfukang] results in increased expression of ACHE mRNA (PMID 27392435)
- [Cisplatin co-treated with jinfukang] results in increased expression of ACOT13 mRNA (PMID 27392435)
- [Cisplatin co-treated with jinfukang] results in increased expression of ACP5 mRNA (PMID 27392435)
- [Cisplatin co-treated with jinfukang] results in increased expression of ACP6 mRNA (PMID 27392435)
- ACSL3 protein results in decreased susceptibility to Cisplatin (PMID 16734730)
- [Cisplatin co-treated with jinfukang] results in decreased expression of ACSL4 mRNA (PMID 27392435)
- [Cisplatin co-treated with jinfukang] results in increased expression of ACSS2 mRNA (PMID 27392435)
- [Cisplatin results in decreased susceptibility to Cisplatin] which results in increased expression of ACSS2 mRNA (PMID 30871063)
- [Cisplatin co-treated with jinfukang] results in decreased expression of ACTB mRNA (PMID 27392435)
- [Cisplatin co-treated with jinfukang] results in decreased expression of ACTG1 mRNA (PMID 27392435)
- [Cisplatin results in decreased susceptibility to Cisplatin] which results in increased expression of ACTN1 mRNA (PMID 30871063)
- [Cisplatin results in decreased susceptibility to Cisplatin] which results in increased expression of ACTN3 mRNA (PMID 30871063)
- [Cisplatin co-treated with jinfukang] results in decreased expression of ACTR3 mRNA (PMID 27392435)
- ACVR1C protein inhibits the reaction [MIR376C results in decreased susceptibility to Cisplatin] (PMID 21224400)
- ACVR1C results in increased susceptibility to Cisplatin (PMID 21224400)
- [Cisplatin co-treated with jinfukang] results in decreased expression of ACVR2A mRNA (PMID 27392435)
- [Cisplatin co-treated with jinfukang] results in increased expression of ACY1 mRNA (PMID 27392435)
- ACYP2 gene polymorphism results in increased susceptibility to Cisplatin (PMID 25665007)
- [Cisplatin co-treated with jinfukang] results in decreased expression of ACYP2 mRNA (PMID 27392435)
- [Cisplatin co-treated with jinfukang] results in increased expression of ADA mRNA (PMID 27392435)
- ADAM10 protein affects the susceptibility to Cisplatin (PMID 16217747)
- [Cisplatin co-treated with jinfukang] results in decreased expression of ADAM12 mRNA (PMID 27392435)
- [Cisplatin co-treated with jinfukang] results in decreased expression of ADAM19 mRNA (PMID 27392435)
- [Cisplatin co-treated with jinfukang] results in increased expression of ADAM23 mRNA (PMID 27392435)
- [Cisplatin co-treated with jinfukang] results in decreased expression of ADAM32 mRNA (PMID 27392435)
- [Cisplatin co-treated with jinfukang] results in increased expression of ADAMTS13 mRNA (PMID 27392435)
- [Cisplatin co-treated with Paclitaxel] results in decreased expression of ADAMTS13 mRNA (PMID 20705681)
- [Cisplatin co-treated with Paclitaxel] affects the expression of ADAMTS4 mRNA (PMID 20705681)
- [Cisplatin co-treated with Paclitaxel] results in decreased expression of ADAMTS5 mRNA (PMID 20705681)
- [Cisplatin co-treated with jinfukang] results in decreased expression of ADAMTS6 mRNA (PMID 27392435)
- [Cisplatin co-treated with jinfukang] results in increased expression of ADAMTS7 mRNA (PMID 27392435)
- [Cisplatin co-treated with Paclitaxel] results in decreased expression of ADAMTS7 mRNA (PMID 20705681)
- [Cisplatin co-treated with Paclitaxel] results in decreased expression of ADAMTSL4 mRNA (PMID 20705681)
- [Cisplatin co-treated with jinfukang] results in increased expression of ADAP2 mRNA (PMID 27392435)
- [Cisplatin co-treated with jinfukang] results in increased expression of ADCK5 mRNA (PMID 27392435)
- [Cisplatin co-treated with jinfukang] results in decreased expression of ADCY9 mRNA (PMID 27392435)
- [Cisplatin co-treated with jinfukang] results in increased expression of ADD3 mRNA (PMID 27392435)
- [Cisplatin co-treated with jinfukang] results in decreased expression of ADGRG1 mRNA (PMID 27392435)
- [Cisplatin co-treated with jinfukang] results in decreased expression of ADGRG2 mRNA (PMID 27392435)
- [Cisplatin co-treated with jinfukang] results in increased expression of ADHFE1 mRNA (PMID 27392435)
- [Cisplatin co-treated with jinfukang] results in increased expression of ADI1 mRNA (PMID 27392435)
- Cisplatin promotes the reaction [jinfukang results in decreased expression of ADORA2A mRNA] (PMID 27392435)
- jinfukang promotes the reaction [Cisplatin results in decreased expression of ADORA2A mRNA] (PMID 27392435)
- ADORA2B protein affects the susceptibility to Cisplatin (PMID 16217747)
- [Cisplatin co-treated with jinfukang] results in increased expression of ADORA2B mRNA (PMID 27392435)
- [Cisplatin co-treated with jinfukang] results in increased expression of ADPRHL1 mRNA (PMID 27392435)
- [Cisplatin co-treated with jinfukang] results in decreased expression of ADRA1B mRNA (PMID 27392435)
- [Cisplatin co-treated with jinfukang] results in increased expression of ADRB2 mRNA (PMID 27392435)
- ADRM1 protein promotes the reaction [Cisplatin inhibits the reaction [IFNG protein results in increased expression of and results in increased activity of NOS2 protein]] (PMID 20959455)
- Cisplatin promotes the reaction [ADRM1 protein binds to UCHL5 protein binds to STK11 protein alternative form] (PMID 21191146)
- Cisplatin promotes the reaction [DDIT3 protein binds to ADRM1 promoter] (PMID 20959455)
- Cisplatin promotes the reaction [NOS2 protein binds to ADRM1 protein binds to UCHL5 protein] (PMID 20959455)
- Cisplatin promotes the reaction [RELA protein binds to ADRM1 promoter] (PMID 20959455)
- Cisplatin promotes the reaction [TP63 protein modified form binds to ADRM1 promoter] (PMID 20959455)
- [Cisplatin results in increased phosphorylation of TP63 protein alternative form] promotes the reaction [ADRM1 protein binds to UCHL5 protein binds to TP63 protein alternative form] (PMID 21191146)
- [Cisplatin results in increased phosphorylation of TP63 protein alternative form] which results in increased expression of ADRM1 protein (PMID 21191146)
- TP63 protein alternative form promotes the reaction [Cisplatin results in increased expression of ADRM1 mRNA] (PMID 20959455)
- TP63 protein promotes the reaction [Cisplatin promotes the reaction [NOS2 protein binds to ADRM1 protein binds to UCHL5 protein]] (PMID 20959455)
- TP63 protein promotes the reaction [Cisplatin results in increased expression of ADRM1 protein] (PMID 20959455)
- [Cisplatin co-treated with jinfukang] results in increased expression of ADSS1 mRNA (PMID 27392435)
- [Cisplatin co-treated with jinfukang] results in increased expression of AFAP1L1 mRNA (PMID 27392435)
- [Cisplatin co-treated with jinfukang] results in increased expression of AGBL5 mRNA (PMID 27392435)
- [Cisplatin co-treated with jinfukang] results in decreased expression of AGMO mRNA (PMID 27392435)
- [Cisplatin co-treated with jinfukang] results in increased expression of AGO1 mRNA (PMID 27392435)
- [Cisplatin co-treated with jinfukang] results in decreased expression of AGO2 mRNA (PMID 27392435)
- [Cisplatin co-treated with jinfukang] results in decreased expression of AGO3 mRNA (PMID 27392435)
- [Cisplatin co-treated with jinfukang] results in decreased expression of AGO4 mRNA (PMID 27392435)
- [Cisplatin co-treated with jinfukang] results in decreased expression of AGPAT4 mRNA (PMID 27392435)
- [Cisplatin co-treated with jinfukang] results in decreased expression of AGPAT4-IT1 mRNA (PMID 27392435)
- [Cisplatin co-treated with Paclitaxel] results in increased expression of AGT mRNA (PMID 20705681)
- [Cisplatin co-treated with jinfukang] results in increased expression of AGTRAP mRNA (PMID 27392435)
- [Cisplatin co-treated with jinfukang] results in increased expression of AHCY mRNA (PMID 27392435)
- AHCYL1 protein affects the susceptibility to Cisplatin (PMID 16217747)
- [Cisplatin co-treated with jinfukang] results in increased expression of AHDC1 mRNA (PMID 27392435)
- [Cisplatin results in decreased susceptibility to Cisplatin] which affects the expression of AHNAK mRNA (PMID 30871063)
- [Cisplatin co-treated with jinfukang] results in decreased expression of AHR mRNA (PMID 27392435)
- [Cisplatin co-treated with jinfukang] results in decreased expression of AHRR mRNA (PMID 27392435)
- [Cisplatin co-treated with jinfukang] results in increased expression of AHSA2P mRNA (PMID 27392435)
- [Cisplatin co-treated with jinfukang] results in increased expression of AIF1L mRNA (PMID 27392435)
- [Cisplatin co-treated with jinfukang] results in increased expression of AIFM2 mRNA (PMID 27392435)
- [Cisplatin co-treated with jinfukang] results in increased expression of AIFM2 protein (PMID 27392435)
- Cisplatin promotes the reaction [jinfukang results in increased expression of AIFM2 mRNA] (PMID 27392435)
- Cisplatin promotes the reaction [jinfukang results in increased expression of AIFM2 protein] (PMID 27392435)
- jinfukang promotes the reaction [Cisplatin results in increased expression of AIFM2 mRNA] (PMID 27392435)
- jinfukang promotes the reaction [Cisplatin results in increased expression of AIFM2 protein] (PMID 27392435)
- [Cisplatin co-treated with jinfukang] results in decreased expression of AJUBA mRNA (PMID 27392435)
- [Cisplatin co-treated with jinfukang] results in increased expression of AK1 mRNA (PMID 27392435)
- [Cisplatin co-treated with jinfukang] results in increased expression of AKAP1 mRNA (PMID 27392435)
- AKAP12 protein affects the susceptibility to Cisplatin (PMID 16217747)
- Cisplatin affects the reaction [Piroxicam results in decreased expression of AKAP12 mRNA] (PMID 21858171)
- [Cisplatin co-treated with jinfukang] results in decreased expression of AKAP12 mRNA (PMID 27392435)
- [Cisplatin co-treated with jinfukang] results in increased expression of AKAP19 mRNA (PMID 27392435)
- [Cisplatin co-treated with jinfukang] results in increased expression of AKR1A1 mRNA (PMID 27392435)
- AKR1B10 protein results in decreased susceptibility to Cisplatin (PMID 27417252)
- [Cisplatin co-treated with jinfukang] results in increased expression of AKR1B10 mRNA (PMID 27392435)
- [Cisplatin co-treated with jinfukang] results in increased expression of AKR1B15 mRNA (PMID 27392435)
- AKR1C1 protein results in decreased susceptibility to Cisplatin (PMID 20953859, 23165153)
- [astilbin co-treated with Cisplatin] results in increased expression of AKR1C1 mRNA (PMID 29471006)
- benzyloxycarbonylleucyl-leucyl-leucine aldehyde promotes the reaction [Salicylic Acid inhibits the reaction [AKR1C1 protein results in decreased susceptibility to Cisplatin]] (PMID 23165153)
- [Cisplatin co-treated with jinfukang] results in increased expression of AKR1C1 mRNA (PMID 27392435)
- [Cisplatin results in increased expression of AKR1C1] which results in decreased susceptibility to Cisplatin (PMID 23165153)
- Salicylic Acid inhibits the reaction [AKR1C1 protein results in decreased susceptibility to Cisplatin] (PMID 23165153)
- AKR1C2 protein results in decreased susceptibility to Cisplatin (PMID 20953859)
- [Cisplatin co-treated with jinfukang] results in increased expression of AKR1C2 mRNA (PMID 27392435)
- AKR1C3 protein results in decreased susceptibility to Cisplatin (PMID 23165153)
- benzyloxycarbonylleucyl-leucyl-leucine aldehyde promotes the reaction [tolfenamic acid inhibits the reaction [AKR1C3 protein results in decreased susceptibility to Cisplatin]] (PMID 23165153)
- [Cisplatin co-treated with jinfukang] results in increased expression of AKR1C3 mRNA (PMID 27392435)
- [Cisplatin results in increased expression of AKR1C3] which results in decreased susceptibility to Cisplatin (PMID 23165153)
- tolfenamic acid inhibits the reaction [AKR1C3 protein results in decreased susceptibility to Cisplatin] (PMID 23165153)
- [Cisplatin co-treated with jinfukang] results in increased expression of AKR1C4 mRNA (PMID 27392435)
- 2-(4-morpholinyl)-8-phenyl-4H-1-benzopyran-4-one inhibits the reaction [[MIR21 mRNA results in decreased susceptibility to Cisplatin] which results in increased phosphorylation of AKT1 protein] (PMID 23466500)
- 2-(4-morpholinyl)-8-phenyl-4H-1-benzopyran-4-one promotes the reaction [Cisplatin results in decreased phosphorylation of AKT1 protein] (PMID 14755253)
- AKT1 polymorphism affects the susceptibility to Cisplatin (PMID 22901187)
- AKT1 protein inhibits the reaction [Cisplatin results in increased activity of CASP3 protein] (PMID 21266360)
- AKT1 protein inhibits the reaction [Cisplatin results in increased cleavage of PARP1 protein] (PMID 21266360)
- AKT1 protein results in decreased susceptibility to Cisplatin (PMID 21266360, 21351258)
- AKT1 results in decreased susceptibility to Cisplatin (PMID 21849418)
- astilbin inhibits the reaction [Cisplatin results in decreased phosphorylation of AKT1 protein] (PMID 29471006)
- Cisplatin inhibits the reaction [Sirolimus results in increased phosphorylation of AKT1 protein] (PMID 21092744)
- Cisplatin inhibits the reaction [[Sirolimus results in increased phosphorylation of AKT1 protein] which results in increased phosphorylation of FOXO3 protein] (PMID 21092744)
- [Cisplatin inhibits the reaction [[Sirolimus results in increased phosphorylation of AKT1 protein] which results in increased phosphorylation of FOXO3 protein]] which results in increased expression of BCL2L11 protein (PMID 21092744)
- [Cisplatin inhibits the reaction [[Sirolimus results in increased phosphorylation of AKT1 protein] which results in increased phosphorylation of FOXO3 protein]] which results in increased expression of CDKN1B protein (PMID 21092744)
- Cisplatin promotes the reaction [2-(4-morpholinyl)-8-phenyl-4H-1-benzopyran-4-one results in decreased phosphorylation of AKT1 protein] (PMID 14755253)
- Cisplatin promotes the reaction [Quercetin results in decreased phosphorylation of AKT1 protein] (PMID 16082193)
- Cisplatin promotes the reaction [SC-66 compound results in decreased phosphorylation of AKT1 protein] (PMID 34687144)
- [Cisplatin results in decreased expression of TP63 protein alternative form] which results in decreased expression of AKT1 (PMID 21266360)
- Cisplatin results in increased phosphorylation of and results in increased activity of AKT1 protein (PMID 15981204)
- isoliensinine promotes the reaction [Cisplatin results in decreased phosphorylation of AKT1 protein] (PMID 31255669)
- [MIR21 mRNA results in decreased susceptibility to Cisplatin] which results in increased phosphorylation of AKT1 protein (PMID 23466500)
- neferine promotes the reaction [Cisplatin results in decreased phosphorylation of AKT1 protein] (PMID 31255669)
- SC-66 compound promotes the reaction [Cisplatin results in decreased phosphorylation of AKT1 protein] (PMID 34687144)
- [Cisplatin co-treated with jinfukang] results in decreased expression of AKT3 mRNA (PMID 27392435)
- [Cisplatin co-treated with jinfukang] results in increased expression of ALAD mRNA (PMID 27392435)
- [Leucovorin co-treated with Cisplatin co-treated with Fluorouracil] results in decreased expression of ALB protein (PMID 20180123)
